MNXR201730: reaction in the MetaNetX namespace

Reaction: (E)-caffeoyl-CoA (MNXM1369521) + H(+) (MNXM1) + AMP (MNXM728294) = (E)-caffeoyl-AMP (MNXM1377712) + CoA (MNXM727276)
Mass and charge balanced.
Compounds:
- (E)-caffeoyl-CoA (MNXM1369521; chebi:87136), C30H38N7O19P3S, charge -4, SMILES CC(C)(COP(=O)([O-])OP(=O)([O-])OC[C@H]1O[C@@H](N2C=NC3=C2N=CN=C3N)[C@H](O)[C@@H]1OP(=O)([O-])[O-])[C@@H](O)C(=O)NCCC(=O)NCCSC(=O)/C=C/C1=CC=C(O)C(O)=C1
- H(+) (MNXM1; mnx:PROTON), H, charge 1, SMILES [H+]
- AMP (MNXM728294; chebi:456215), C10H12N5O7P, charge -2, SMILES NC1=NC=NC2=C1N=CN2[C@@H]1O[C@H](COP(=O)([O-])[O-])[C@@H](O)[C@H]1O
- (E)-caffeoyl-AMP (MNXM1377712; chebi:192349), C19H19N5O10P, charge -1, SMILES NC1=NC=NC2=C1N=CN2[C@@H]1O[C@H](COP(=O)([O-])OC(=O)/C=C/C2=CC=C(O)C(O)=C2)[C@@H](O)[C@H]1O
- CoA (MNXM727276; chebi:57287), C21H32N7O16P3S, charge -4, SMILES CC(C)(COP(=O)([O-])OP(=O)([O-])OC[C@H]1O[C@@H](N2C=NC3=C2N=CN=C3N)[C@H](O)[C@@H]1OP(=O)([O-])[O-])[C@@H](O)C(=O)NCCC(=O)NCCS

The same reaction in each source database:
- Rhea 72435: (E)-caffeoyl-AMP + CoA = (E)-caffeoyl-CoA + AMP + H(+)
